Reaction: H+ + NADPH + 5-Oxoavermectin ''2a'' aglycone <-> NADP+ + Avermectin B2a aglycone (SABIO-RK)